Fang2011 - Genome-scale metabolic network of Burkholderia cenocepacia (iKF1028) (BioModels MODEL1507180051): genome-scale metabolic model of Burkholderia cenocepacia
Fang2011 - Genome-scale metabolic network of Burkholderia cenocepacia (iKF1028)
This model is described in the article:
Exploring the metabolic network of the epidemic pathogen Burkholderia cenocepacia J2315 via genome-scale reconstruction.
Fang K, Zhao H, Sun C, Lam CM, Chang S, Zhang K, Panda G, Godinho M, Martins dos Santos VA, Wang J.
BACKGROUND: Burkholderia cenocepacia is a threatening nosocomial epidemic pathogen in patients with cystic fibrosis (CF) or a compromised immune system. Its high level of antibiotic resistance is an increasing concern in treatments against its infection. Strain B. cenocepacia J2315 is the most infectious isolate from CF patients. There is a strong demand to reconstruct a genome-scale metabolic network of B. cenocepacia J2315 to systematically analyze its metabolic capabilities and its virulence traits, and to search for potential clinical therapy targets. RESULTS: We reconstructed the genome-scale metabolic network of B. cenocepacia J2315. An iterative reconstruction process led to the establishment of a robust model, iKF1028, which accounts for 1,028 genes, 859 internal reactions, and 834 metabolites. The model iKF1028 captures important metabolic capabilities of B. cenocepacia J2315 with a particular focus on the biosyntheses of key metabolic virulence factors to assist in understanding the mechanism of disease infection and identifying potential drug targets. The model was tested through BIOLOG assays. Based on the model, the genome annotation of B. cenocepacia J2315 was refined and 24 genes were properly re-annotated. Gene and enzyme essentiality were analyzed to provide further insights into the genome function and architecture. A total of 45 essential enzymes were identified as potential therapeutic targets. CONCLUSIONS: As the first genome-scale metabolic network of B.

The model has 959 reactions, 834 metabolites and 0 genes. Metabolites by compartment: cytosol 746, extra_organism 88.

Subsystems (reactions, genes):
- Reactions with no subsystem: 755, 0
- Transport reactions: 112, 0
- Exchange and demand reactions: 92, 0

Biomass reaction ! bcj_biomass: 5493763 H2O + 5993763 ATP + 179 NAD+ + 4 NADH + 34 NADPH + 11 NADP+ + 17 CoA + 22 FAD + 22 Pyridoxal phosphate + 23386 L-Glutamate + 22 Heme + 42620 Glycine + 69967 L-Alanine + 20296 GTP + 14225 L-Lysine + 29734 L-Aspartate + 22 FMN + 37291 L-Arginine + 15486 CTP + 17190 L-Glutamine + 26723 L-Serine + 11429 L-Methionine + 15122 UTP + 7151 L-Tryptophan + 18374 L-Phenylalanine + 12330 L-Tyrosine + 10 Succinyl-CoA + 4673 L-Cysteine + 22 Tetrahydrofolate + 51607 L-Leucine + 1669 dATP + 3327 Putrescine + 11965 L-Histidine + 26830 L-Proline + 13237 L-Asparagine + 15419 Glycogen + 39704 L-Valine + 28231 L-Threonine + 22 Riboflavin + 3374 dGTP + 674 Spermidine + 22637 L-Isoleucine + 22 Dihydrofolate + 3374 dCTP + 1669 dTTP + 22 Folic acid + 2523 peptido_EC + 22 Ubiquinone-8 + 4325 pg160 + 18020 pe160 + 8196 pe161 + 1967 pg161 + 1201 clpn160 + 546 clpn161 + 20100 pe181 + 4824 pg181 + 1340 clpn181 + 815 BCJ_acolipa + 1733 pg170cyc + 7221 pe170cyc + 481 clpn170cyc + 1030 pg190cyc + 4293 pe190cyc + 286 clpn190cyc + 915 Ornithine lipid (3-OH-14:0 2-OH-18:1) + 915 Ornithine lipid (3-OH-16:0 2-OH-18:1) => 5981000 ADP + 5977673 Orthophosphate + 73754 Diphosphate + 5981000 H+ + 100000 Power